bexagliflozin
organism not stated, Comparative Toxicogenomics Database, MeSH C000705992

Bexagliflozin results in decreased activity of protein:
- SLC5A2 (PMID 37148170)
